P1b-P1b:O2c+*-*+O2c:O1c+O1c+O2b-O1c+O1c+O2b
KEGG reaction class RC02753 (atom-type changes at the reaction centre, the different atoms and the matched atoms)

Substrate-product pairs:
ADP / P1,P4-Bis(5'-adenosyl)tetraphosphate
UDPMurNAc(oyl-L-Ala-D-gamma-Glu-L-Lys-D-Ala-D-Ala) / MurAc(oyl-L-Ala-D-gamma-Glu-L-Lys-D-Ala-D-Ala)-diphospho-undecaprenol

Reactions:
ADP + ATP <=> Orthophosphate + P1,P4-Bis(5'-adenosyl)tetraphosphate (R00126)
UDPMurNAc(oyl-L-Ala-D-gamma-Glu-L-Lys-D-Ala-D-Ala) + di-trans,poly-cis-Undecaprenyl phosphate <=> UMP + MurAc(oyl-L-Ala-D-gamma-Glu-L-Lys-D-Ala-D-Ala)-diphospho-undecaprenol (R05629)

Pathways:
Purine metabolism (rn00230)
Peptidoglycan biosynthesis (rn00550)
Metabolic pathways (rn01100)

Orthologs:
sulfate adenylyltransferase (ADP) / ATP adenylyltransferase [EC:2.7.7.5 2.7.7.53] (K00988)
phospho-N-acetylmuramoyl-pentapeptide-transferase [EC:2.7.8.13] (K01000)
ATP adenylyltransferase [EC:2.7.7.53] (K19710)
